Compound: alpha-Naphthylacetamide
KEGG compound C18533
Also called: 1-Naphthaleneacetamide

Properties:
  Formula: C12H11NO
  Exact mass: 185.0841
  Mol weight: 185.2218

Classification:
  Pesticides > Pesticides > Plant growth regulators > Auxins

Cross-references:
  CAS: 86-86-2
  PubChem: 124489207
  ChEBI: 81810
